Intestinal microbiota and their metabolic contribution to type 2 diabetes and obesity
Intestinal microbiota and their metabolic contribution to type 2 diabetes and obesity. A. L. Cunningham, et al. J Diabetes Metab Disord. 2021 Dec;20(2):1855-1870. PMC8630233, F6

LPS triggering the inflammatory pathway. LPS is recognised and bound by LBP. Bacterial fragments and LPS are recognised by TLRs. LPS binds and activates TLR4, triggering dimerisation, and the recruitment of downstream adaptor molecules such as MyD88/MAL to mount an inflammatory response. Activated MyD88/MAL recruits IRAK), TRAF6, TAK1, JNK and IKK complexes. The IKK complex converges at NF-kB, which is maintained in the inactive state by IKKB. This, in turn, is degraded by proteasomes, resulting in the translocation of NF-kB into the nucleus, activating the release of pro-inflammatory molecules TNF-α, IL-1β, IL-6, and iNOS

Possible Homo sapiens genes, matched automatically to the figure's text: LBP, IRAK1, MYD88, IRAK4, TLR4, TRAF6
